telaprevir
Mus musculus, Comparative Toxicogenomics Database, MeSH C486464

Effects on cell and tissue processes:
- telaprevir results in increased positive regulation of cell death, in Embryonic Stem Cells, Cells, Cultured (PMID 27015953)
- telaprevir results in increased positive regulation of cell death, in Neural Stem Cells, Cells, Cultured (PMID 27015953)
